SBML model, repository sybila/biodivine-boolean-models: Cell Cycle Transcription by Coupled CDK and Network Oscillators

Publication: PMID 18463633

A significant fraction of the Saccharomyces cerevisiae genome is transcribed periodically during the cell division cycle, indicating that properly timed gene expression is important for regulating cell-cycle events. Genomic analyses of the localization and expression dynamics of transcription factors suggest that a network of sequentially expressed transcription factors could control the temporal programme of transcription during the cell cycle3. However, directed studies interrogating small numbers of genes indicate that their periodic transcription is governed by the activity of cyclin-dependent kinases (CDKs)4. To determine the extent to which the global cell-cycle transcription programme is controlled by cyclin–CDK complexes, we examined genome-wide transcription dynamics in budding yeast mutant cells that do not express S-phase and mitotic cyclins. Here we show that a significant fraction of periodic genes are aberrantly expressed in the cyclin mutant. Although cells lacking cyclins are blocked at the G1/S border, nearly 70% of periodic genes continued to be expressed periodically and on schedule. Our findings reveal that although CDKs have a function in the regulation of cell-cycle transcription, they are not solely responsible for establishing the global periodic transcription programme. We propose that periodic transcription is an emergent property of a transcription factor network that can function as a cell-cycle oscillator independently of, and in tandem with, the CDK oscillator.

Compartments: cytosol

Species
- CLN3: symbol S_1; initial 0; levels 0-1. G1/S-specific cyclin CLN3 (Saccharomyces cerevisiae)
- ACE2: symbol S_2; initial 0; levels 0-1. AngiotensinI-converting enzyme 2 (ACE 2)
- HCM1: symbol S_3; initial 0; levels 0-1. Forkhead transcription factor HCM1
- SBF: symbol S_4; initial 0; levels 0-1. SBF is a heterodimer of Swi4 and Swi6. Regulatory protein SWI4 (Saccharomyces cerevisiae),
- YOX1: symbol S_5; initial 0; levels 0-1. Homeobox protein YOX1 UniProt ID: P34161 Gene Name: YOX1 Gene ID: 854981
- SFF: symbol S_6; initial 0; levels 0-1. Represents the yeast cell cycle transcription factor: Swi Five Factor [1]. Transcript factor complex including: Fkh2 and Ndd1 [2] Nuclear division defective protein 1 Uniprot AccessionID: Q08887 Fork head protein homolog 2 UniProt AccessionID: P4
- SWI5: symbol S_7; initial 0; levels 0-1. Transcriptional factor SWI5 (Saccharomyces cerevisiae) UniProt ID: P08153
- MBF: symbol S_8; initial 0; levels 0-1. MBF is a heterodimer of Mbpl and Swi6 [1]: Transcription factor MBP1 (Saccharomyces cerevisiae
- YHP1: symbol S_9; initial 0; levels 0-1. Homeobox protein Yhp1p [

Logical rules
- CLN3: level 1 if S_7 = 1 and S_2 = 1 and not (S_9 = 1 or S_5 = 1); otherwise 0
   inputs: YOX1 (inhibits), SWI5 (activates), ACE2 (activates), YHP1 (inhibits)
   ACE2 activates CLN3 [1, 2]. SWI5 activates CLN3 [1, 3]. YHP1 inhibits CLN3
- ACE2: level 1 if S_6 = 1; otherwise 0
   inputs: SFF (activates)
   SFF activates ACE2 [1]
- HCM1: level 1 if S_8 = 1 and S_4 = 1; otherwise 0
   inputs: MBF (activates), SBF (activates)
   MBF activates HCM1 [1]. SBF activates HCM1 [1]
- SBF: level 1 if S_8 = 1 and not (S_9 = 1 or S_5 = 1) or S_1 = 1 and not (S_9 = 1 or S_5 = 1); otherwise 0
   inputs: MBF (activates), YOX1 (inhibits), YHP1 (inhibits), CLN3 (activates)
   MBF activates SBF [1]. CLN3 activates SBF [1, 2, 3]. YHP1 inhibits SBF [1].
- YOX1: level 1 if S_8 = 1 and S_4 = 1; otherwise 0
   inputs: MBF (activates), SBF (activates)
   MBF activates YOX1 [1, 2, 3, 4, 5]. SBF activates YOX1 [1].
- SFF: level 1 if S_4 = 1 and S_3 = 1; otherwise 0
   inputs: HCM1 (activates), SBF (activates)
   HCM1 activates SFF [1]. SBF activates SFF [1].
- SWI5: level 1 if S_6 = 1; otherwise 0
   inputs: SFF (activates)
   SFF activates SWI5 [1].
- MBF: level 1 if S_1 = 1; otherwise 0
   inputs: CLN3 (activates)
   MBF is positively regulated by CLN3 [1, 2, 3].
- YHP1: level 1 if S_4 = 1 or S_8 = 1; otherwise 0
   inputs: MBF (activates), SBF (activates)
   SBF activates YHP1 [1]. MBF activates YHP1 [1, 2, 3, 4, 5].